Candidate Homo sapiens genes, from OCR of the figure and alias matching: ACF, HP, CTNNB1, APC, BRAF, MICE, TG, PI3, STAT3, DCLK1, CD44, MSI1

Caption: athways 1–3 represent genetic/epigenetic mechanisms believed to be associated with the development of sporadic colonic growths/tumors in humans and rodent models of investigation (reviewed in ). At least three sub-types of sporadic Adenomas have been described, based on phenotype and associated genotype (in terms of MSI/CIMP/CIN (aneuploidy)) (reviewed in ). Many of these genetic/epigenetic changes, associated with pathways 1–3, can potentially increase the expression of autocrine progastrins (PG) in the colonic growths and serum of patients with CRCs, as described in the text. In addition a 4thpathway, termed growth factor/cytokine pathway, can significantly increase the risk for developing sporadic colonic growths, in response to DNA damaging agents and/or the indicated genetic/epigenetic changes, leading perhaps to more aggressive growths in a shorter time-frame. Risk factors, believed to be associated with the 4th pathway are indicated and may include: 1) elevated levels of endocrine/paracrine progastrins, as in Hypergastrenemic patients; 2) elevated cytokines/growth factors associated with inflammation/obesity/specific infections, as discussed in the text. The 4th pathway, associated with a sustained increase in the associated risk factors, likely results in sustained elevation of the indicated intracellular-kinases/transcription-factors, resulting in hyperproliferation of the affected colonic-crypts and possible transformation of the colonic-stem-cells, significantly increasing the risk for developing dysplastic/neoplastic growths. Abbreviations of key words used in here are described in the text. The role of specific molecules/pathways presented in here, were derived from a large number of reports in literature, referred to in the text.
Paper: Progastrin Peptides Increase the Risk of Developing Colonic Tumors: Impact on Colonic Stem Cells. Pomila Singh, et al. Curr Colorectal Cancer Rep. ;8(4):277-289. PMC3513366, Figure 1
Pathway figure: Progastrin Peptides Increase the Risk of Developing Colonic Tumors: Impact on Colonic Stem Cells
